Caption: Fermentation process control to balance biomass formation and production. A) Gal4‐based temperature‐responsive regulatory strategy. The Gal4 mutant with temperature‐sensitive (TS) phenotype delivers transcriptional regulation to the PGAL‐controlled pathway genes. The proteins encoded by tHMG1, crtE03M, crtYB11M, and crtI genes catalyze the production of lycopene from HMG‐CoA (hydroxymethylglutaryl‐CoA). Adapted with permission.[ 155 ] Copyright 2018, Wiley. B) Dynamic control of icd expression to regulate TCA cycle. At 37 °C, the repressor CI857 is inactive allowing icd expression for an active TCA cycle and cell growth. At 30 °C, the repressor becomes active and blocks transcription of icd by binding to the promoters pR/pL, and thus the TCA cycle redirecting flux to itaconic acid. Adapted with permission.[ 66 ] Copyright 2018, Wiley. C) Effects of various DO control conditions including 20, 10, and 5% on L‐homoserine fermentation. Adapted with permission.[ 160 ] Copyright 2024, American Chemical Society. D) Dynamically regulated gltA by GPP, temperature, and DO feedback control strategy to enhance vitamin B5 production. Temp, temperature. Adapted with permission.[ 161 ] Copyright 2024, Elsevier
Paper: Balancing Cell Growth and Product Synthesis for Efficient Microbial Cell Factories. Linxia Liu, et al. Adv Sci (Weinh). 2025 Oct;12(40). PMC12561436, F4
Pathway figure: Fermentation process control to balance biomass formation and production
